A drug

Properties
Formula: C34H54O14
Exact mass: 686.3514
Mol weight: 686.78

Efficacy
Antibacterial

Class
Antibacterial
DG01551  Macrolide antibiotic
DG01876  16-Membered ring macrolide antibiotic

This drug is Neutramycin (USAN).
KEGG drug D05153

Classification
Drug groups > Antibacterial > DG01551  Macrolide antibiotic > DG01876  16-Membered ring macrolide antibiotic
Antimicrobials > Antibacterials > Protein biosynthesis inhibitor > Macrolide

Cross-references
CAS: 1404-08-6
PubChem: 47206877
LigandBox: D05153
NIKKAJI: J9.500A
